Organism: Homo sapiens
Type: enzyme
Location: Secreted
General function: Involved in growth factor activity
Specific function: Has heparin binding activity, and growth promoting activity. Involved in neointima formation after arterial injury, possibly by mediating leukocyte recruitment. Also involved in early fetal adrenal gland development
Domains: PTN_MK_C (PF01091), PTN_MK_N (PF05196)

## Associated metabolites
Heparin

## Gene Ontology
Function: growth factor activity; binding; protein binding; receptor binding

## References
PMID 15489334, PMID 15340161, PMID 1768439, PMID 8241100, PMID 2025291, PMID 1639750, PMID 8471163, PMID 1883381, PMID 9384573

Protein: Midkine (gene MDK, UniProt P21741, HMDBP02563, locus 11p11.2); also called ARAP, Amphiregulin-associated protein, MK, Midgestation and kidney protein, Neurite outgrowth-promoting factor 2, Neurite outgrowth-promoting protein